Archaeosine-tRNA biosynthesis in Methanothermobacter thermautotrophicus (strain ATCC 29096 / DSM 1053 / JCM 10044 / NBRC 100330 / Delta H) (Methanobacterium thermoautotrophicum)

Class: tRNA modification

Member: tRNA-guanine(15) transglycosylase, gene tgtA (MTH_176), UniProt O26278, EC 2.4.2.48
  guanosine(15) in tRNA + 7-cyano-7-carbaguanine = 7-cyano-7-carbaguanosine(15) in tRNA + guanine [RHEA:43164]
  Cofactors: Zn(2+)
  Function: Exchanges the guanine residue with 7-cyano-7-deazaguanine (preQ0) at position 15 in the dihydrouridine loop (D-loop) of archaeal tRNAs.
  Evidence for the pathway: by sequence model
